EC 3.5.1.75: urethanase (BRENDA) (part 1 of 2)
Reaction: urethane + H2O = ethanol + CO2 + NH3
Class: Hydrolases > Acting on carbon-nitrogen bonds, other than peptide bonds > In linear amides
Synonyms: More, urethane hydrolase, urethane-hydrolyzing enzyme, hydrolase, urethane, UreC

Protein:
- Purpureocillium lilacinum, Rattus norvegicus, Rhodotorula mucilaginosa, Rhodotorula mucilaginosa CGMCC 5081, Talaromyces variabilis, Talaromyces variabilis JN-A525, Providencia rettgeri, Providencia rettgeri CGMCC 8326, Providencia rettgeri JN-B815 [Zhao 1991, Zhao 1992, Wu 2013, Zhou 2014, Lu 2015, Zhang 2017, Zhang 2016, Liu 2017]
- IAM 1034; Paenibacillus thiaminolyticus, Paenibacillus thiaminolyticus IAM 1034 [Zhao 1991]
- eight strains, highest activity in strain IFO 12107; gastrointestinal bacterium; Bacillus licheniformis [Zhao 1994]
- isolated from mineral medium; Rhodococcus equi, Rhodococcus equi TB-60 [Akutsu-Shigeno 2006]
- isolated from mouse feces; Citrobacter sp. [Kobashi 1990]
- isolated from mouse gastrointestine; Talaromyces variabilis, Talaromyces variabilis JN-A525 [Zhou 2013]
- marine bacterium, associated with the marine sponge, Spirastrella species; Micrococcus sp. [Mohapatra 1997]
- sp. 1013, isolated from mouse gastrointestine; gastrointestinal bacterium; Bacillus licheniformis [Zhao 1991]

Reaction and mechanism:
- urethane + H2O = ethanol + CO2 + NH3 (thermodynamic data); Micrococcus sp. [Mohapatra 1997]

Natural substrates and products:
- the bacterium that degrades aliphatic and aromatic urethane compounds, it also hydrolyzes anilides, amides, and esters; Rhodococcus equi, Rhodococcus equi TB-60 [Akutsu-Shigeno 2006]
- the enzyme exhibits not only urease activity (cf. acid urease, EC 3.5.1.5), but also urethanase activity; Providencia rettgeri, Providencia rettgeri JN-B815, Providencia rettgeri CGMCC 8326 [Liu 2017]
- the enzyme exhibits not only urease activity, but also urethanase activity; Providencia rettgeri, Providencia rettgeri JN-B815, Providencia rettgeri CGMCC 8326 [Zhang 2016]
- ethylcarbamate + H2O -> CO2 + NH3 + ethanol (enzyme may play an important role in detoxification of urethane; product: equimolar amounts of ammonia and ethanol); Rattus norvegicus [Zhao 1992]
- ethylcarbamate + H2O -> CO2 + NH3 + ethanol (enzyme may play an important role in detoxification of urethane; product: noncarcinogenic compounds); Rattus norvegicus [Zhao 1992]
- ethylcarbamate + H2O -> CO2 + NH3 + ethanol (urethane, potentially carcinogenic, mutagenic and teratogenic to human; product: equimolar amounts of ammonia and ethanol); Rattus norvegicus [Zhao 1992]
- ethylcarbamate + H2O -> CO2 + NH3 + ethanol (urethane, potentially carcinogenic, mutagenic and teratogenic to human; product: noncarcinogenic compounds); Rattus norvegicus [Zhao 1992]
- hexamethylene dicarbamic acid dibutyl ester + H2O -> ?; Rhodococcus equi [Akutsu-Shigeno 2006]
- methylene bisphenyl dicarbamic acid dibutyl ester + H2O -> ?; Rhodococcus equi [Akutsu-Shigeno 2006]
- toluene-2,4-dicarbamic acid dibutyl ester + H2O -> toluene diamine + ?; Rhodococcus equi [Akutsu-Shigeno 2006]
- urethane + H2O -> ethanol + CO2 + NH3; Talaromyces variabilis, Talaromyces variabilis JN-A525, Rhodotorula mucilaginosa, Rhodotorula mucilaginosa CGMCC 5081, Providencia rettgeri, Providencia rettgeri JN-B815, Providencia rettgeri CGMCC 8326 [Zhou 2013, Wu 2013, Zhou 2014, Lu 2015, Zhang 2017, Zhang 2016, Liu 2017]

Substrates and products:
- a highly sensitive spectrophotometric method for ethyl carbamate (EC) determination is established through glutamate dehydrogenase/urethanase cascade reactions and the corresponding change in NADH concentration. The absorbance at 340 nm is linearly related to the EC concentration within the range of 300-5000 nM, with a low detection limit of 9.28 nM. Method optimization. The absorbance declines slowly at either pH 4.5 or pH 8.0, which is around the optimal pH of one of the enzymes. But the absorbance decreases with the fastest rate at pH 6.0; Talaromyces variabilis, Talaromyces variabilis JN-A525 [Lu 2015]
- high-sensitive electrochemical determination of ethyl carbamate using urethanase and glutamate dehydrogenase modified electrode, with high selectivity during biorecognition between enzymes and the targets, overview; Providencia rettgeri, Providencia rettgeri JN-B815, Providencia rettgeri CGMCC 8326 [Zhang 2017]
- hydrolyzes carbamoyl ester derivatives more rapidly than amide derivatives; Bacillus licheniformis [Zhao 1994]
- no activity with 4-nitrophenyl acetate; Bacillus licheniformis [Zhao 1994]
- no activity with glycinamide, N-alkyl ureas, N-allylurea, ethyl esters of organic acids, ethyl acetate, ethyl benzoate, diethyl carbonate, phenylphosphorodiamide, phenylthiophosphorodiamide, N-benzoylphosphoric triamide; Citrobacter sp. [Kobashi 1990]
- no activity with urea, methylurea, ethylurea, n-butylurea, tert-butylurea, phenylurea; Bacillus licheniformis, Citrobacter sp. [Zhao 1994, Kobashi 1990]
- no or poor activity with gamma-aminobutyric acid, glutamic acid, and glycine; Talaromyces variabilis, Talaromyces variabilis JN-A525 [Zhou 2013]
- substrate specificity; Bacillus licheniformis, Citrobacter sp. [Zhao 1994, Kobashi 1990]
- substrate specificity, overview, no activity with L-leucine-4-nitroanilide, methyl benzoate, and ethyl benzoate; Rhodococcus equi, Rhodococcus equi TB-60 [Akutsu-Shigeno 2006]
- the enzyme exhibits not only urease activity (cf. acid urease, EC 3.5.1.5), but also urethanase activity; Providencia rettgeri, Providencia rettgeri JN-B815, Providencia rettgeri CGMCC 8326 [Zhang 2016]
- 4-nitroacetanilide + H2O -> ?; Rhodococcus equi [Akutsu-Shigeno 2006]
- 4-nitrophenyl acetate + H2O -> 4-nitrophenol + acetate; Rhodococcus equi, Rhodococcus equi TB-60 [Akutsu-Shigeno 2006]
- 4-nitrophenyl butyrate + H2O -> ?; Rhodococcus equi [Akutsu-Shigeno 2006]
- acetamide + H2O -> ?; Rhodococcus equi, Rhodococcus equi TB-60 [Akutsu-Shigeno 2006]
- acetamide + H2O -> ? (78% of the activity with ethylcarbamate); Bacillus licheniformis [Zhao 1994]
- acetamide + H2O -> ? (880% of the activity with ethylcarbamate); Citrobacter sp. [Kobashi 1990]
- acetanilide + H2O -> ?; Rhodococcus equi [Akutsu-Shigeno 2006]
- benzamide + H2O -> ?; Rhodococcus equi, Rhodococcus equi TB-60 [Akutsu-Shigeno 2006]
- benzamide + H2O -> ? (30% of the activity with ethylcarbamate); Bacillus licheniformis [Zhao 1994]
- benzamide + H2O -> ? (680% of the activity with ethylcarbamate); Citrobacter sp. [Kobashi 1990]
- benzylcarbamate + H2O -> CO2 + NH3 + benzoate (132% of the activity with ethylcarbamate); Bacillus licheniformis [Zhao 1994]
- benzylcarbamate + H2O -> CO2 + NH3 + benzoate (148% of the activity with ethylcarbamate); Citrobacter sp. [Kobashi 1990]
- butyl carbamate + H2O -> CO2 + NH3 + butanol; Rhodococcus equi [Akutsu-Shigeno 2006]
- butyramide + H2O -> ?; Rhodococcus equi [Akutsu-Shigeno 2006]
- ethyl carbamate + H2O -> CO2 + NH3 + ethanol; Rhodococcus equi [Akutsu-Shigeno 2006]
- ethyl N-phenylcarbamate + H2O -> CO2 + aniline + ethanol; Rhodococcus equi [Akutsu-Shigeno 2006]
- ethylcarbamate + H2O -> CO2 + NH3 + ethanol (urethane, potentially carcinogenic, mutagenic and teratogenic to human; product: equimolar amounts of ammonia and ethanol); Bacillus licheniformis, Citrobacter sp. [Zhao 1991, Kobashi 1990]
- ethylcarbamate + H2O -> CO2 + NH3 + ethanol (urethane, potentially carcinogenic, mutagenic and teratogenic to human; product: noncarcinogenic compounds); Bacillus licheniformis, Purpureocillium lilacinum, Paenibacillus thiaminolyticus, Paenibacillus thiaminolyticus IAM 1034, Citrobacter sp., Micrococcus sp. [Zhao 1994, Zhao 1991, Kobashi 1990, Mohapatra 1997]
- hexamethylene dicarbamic acid dibutyl ester + H2O -> ? (product: product identification and quantification, overview); Rhodococcus equi [Akutsu-Shigeno 2006]
- L-alanine-4-nitroanilide + H2O -> ?; Rhodococcus equi [Akutsu-Shigeno 2006]
- methyl carbamate + H2O -> methanol + CO2 + NH3 (20% of the activity with ethyl carbamate, i.e. urethane); Talaromyces variabilis, Talaromyces variabilis JN-A525 [Zhou 2013]
- methylcarbamate + H2O -> CO2 + NH3 + methanol (64% of the activity with ethylcarbamate); Bacillus licheniformis, Citrobacter sp. [Zhao 1994, Kobashi 1990]
- methylene bisphenyl dicarbamic acid dibutyl ester + H2O -> ? (product: product identification and quantification, overview); Rhodococcus equi [Akutsu-Shigeno 2006]
- n-butylcarbamate + H2O -> CO2 + NH3 + n-butanol (192% of the activity with ethylcarbamate); Bacillus licheniformis [Zhao 1994]
- n-butylcarbamate + H2O -> CO2 + NH3 + n-butanol (224% of the activity with ethylcarbamate); Citrobacter sp. [Kobashi 1990]
- n-butyramide + H2O -> ? (1000% of the activity with ethylcarbamate); Citrobacter sp. [Kobashi 1990]
- n-butyramide + H2O -> ? (93% of the activity with ethylcarbamate); Bacillus licheniformis [Zhao 1994]
- phenyl acetamide + H2O -> ?; Rhodococcus equi [Akutsu-Shigeno 2006]
- phenylcarbamate + H2O -> CO2 + NH3 + phenol (197% of the activity with ethylcarbamate); Bacillus licheniformis [Zhao 1994]
- phenylcarbamate + H2O -> CO2 + NH3 + phenol (96% of the activity with ethylcarbamate); Citrobacter sp. [Kobashi 1990]
- tert-butylcarbamate + H2O -> CO2 + NH3 + tert-butanol (118% of the activity with ethylcarbamate); Bacillus licheniformis [Zhao 1994]
- tert-butylcarbamate + H2O -> CO2 + NH3 + tert-butanol (24.4% of the activity with ethylcarbamate); Citrobacter sp. [Kobashi 1990]
- toluene-2,4-dicarbamic acid dibutyl ester + H2O -> toluene diamine + ? (product: product identification and quantification, overview); Rhodococcus equi [Akutsu-Shigeno 2006]

Cofactors:
- does not require any cofactor; Citrobacter sp. [Kobashi 1990]

Metals and ions:
- metal ions not required; Bacillus licheniformis, Citrobacter sp., Micrococcus sp. [Zhao 1991, Kobashi 1990, Mohapatra 1997]
- no effect of Ca2+, Mg2+, Na+, major cations of sea water; Micrococcus sp. [Mohapatra 1997]
- no effect, activation by 1 mM Co2+, Ni2+, Mn2+, Cu2+, Mg2+, Zn2+, Fe2+, Ca2+; Bacillus licheniformis [Zhao 1994]
- no effect, activation by Co2+, Ni2+, Mn2+, Fe2+, Cu2+, Ca2+; Rattus norvegicus [Zhao 1992]
- Fe3+ (strain IFO 12107, iron-containing urethanase, contains a typical high-spin Fe3+); Bacillus licheniformis [Zhao 1994]
- Mg2+ (20% activation at 1 mM); Rhodococcus equi [Akutsu-Shigeno 2006]
- NEM (12% activation at 1 mM); Rhodococcus equi [Akutsu-Shigeno 2006]
- Zn2+ (probably belongs to category of Zn enzyme); Rattus norvegicus [Zhao 1992]

Activators (+):
- the enzyme is strongly induced by acetanilide, effect of carbon sources and inducers on cell growth, overview; Rhodococcus equi [Akutsu-Shigeno 2006]
- Triton X-100 (slight activation, activation depending on increasing concentrations of Triton X-100); Rattus norvegicus [Zhao 1992]

Inhibitors (-):
- no inhibition by 1 mM EDTA and 2-mercaptoethanol; Bacillus licheniformis [Zhao 1991]
- no inhibition by 1 mM EDTA and 2-mercaptoethanol; no inhibition by diethyldicarbonate, N-ethylmaleimide or iodoacetamide at 0.1 mM; Citrobacter sp. [Kobashi 1990]
- no inhibition by 1 mM EDTA or 1 mM EGTA; Bacillus licheniformis [Zhao 1994]
- no inhibition by EDTA; Micrococcus sp. [Mohapatra 1997]
- no or poor inhibition by Mn2+, EDTA, 8-hydroxyquinoline, DTT, and iodoacetamide; Rhodococcus equi [Akutsu-Shigeno 2006]
- 1,10-phenanthroline (strong inhibition); Bacillus licheniformis [Zhao 1994]
- 4-chloromercuribenzoate (37% inhibition at 1 mM); Rhodococcus equi [Akutsu-Shigeno 2006]
- Ag+ (1 mM: complete inhibition); Citrobacter sp. [Kobashi 1990]
- bathophenanthroline (complete inhibition, activity fully restored by addition of Fe3+ at a ratio of 4 iron atoms to 1 mol inactive protein, the apoenzyme); Bacillus licheniformis [Zhao 1994]
- Cd2+ (18% inhibition at 1 mM); Rhodococcus equi [Akutsu-Shigeno 2006]
- Co2+ (1 mM: 41% inhibition, 20 mM: complete inhibition); Micrococcus sp. [Mohapatra 1997]
- Co2+ (11% inhibition at 1 mM); Rhodococcus equi [Akutsu-Shigeno 2006]
- Cu2+ (1 mM: 37% inhibition, 20 mM: 69% inhibition); Micrococcus sp. [Mohapatra 1997]
- Cu2+ (61% inhibition at 1 mM); Rhodococcus equi [Akutsu-Shigeno 2006]
- EDTA (no inhibition); Bacillus licheniformis, Citrobacter sp., Micrococcus sp. [Zhao 1994, Zhao 1991, Kobashi 1990, Mohapatra 1997]
- EDTA (strong inhibition, 0.00074 mM: 50% inhibition. Complete inhibition fully recovered by addition of Zn2+, but no activity recovered by addition of Mg2+); Rattus norvegicus [Zhao 1992]
- ethanol (50% inhibition at 30% v/v); Providencia rettgeri [Liu 2017]
- F- (1 mM: complete inhibition); Citrobacter sp. [Kobashi 1990]
- Fe2+ (1 mM: 67% inhibition, 10 mM: complete inhibition); Micrococcus sp. [Mohapatra 1997]
- Hg2+ (1 mM: complete inhibition); Citrobacter sp. [Kobashi 1990]
- Hg2+ (98% inhibition at 1 mM); Rhodococcus equi [Akutsu-Shigeno 2006]
- iodoacetamide (0.1 mM: 48% inhibition); Micrococcus sp. [Mohapatra 1997]
- iodoacetamide (no inhibition at 0.1 mM); Citrobacter sp. [Kobashi 1990]
- iodoacetic acid (0.1 mM: 40% inhibition); Micrococcus sp. [Mohapatra 1997]
- Mn2+ (slight inhibition); Micrococcus sp. [Mohapatra 1997]
- N-Benzoylphosphoric triamide; Citrobacter sp. [Kobashi 1990]
- Ni2+ (1 mM: 14% inhibition, 20 mM: 58% inhibition); Micrococcus sp. [Mohapatra 1997]
- Ni2+ (32% inhibition at 1 mM); Rhodococcus equi [Akutsu-Shigeno 2006]
- O,O-Dimethyl-O-(2,2-dichlorovinyl) phosphate; Citrobacter sp. [Kobashi 1990]
- O,O-Dimethyl-O-(3-methyl-4-nitrophenyl) phosphate; Citrobacter sp. [Kobashi 1990]
- p-chloromercuribenzoate (0.1 mM: 52% inhibition); Micrococcus sp. [Mohapatra 1997]
- phenylmethylsulfonyl fluoride (0.1 mM: 61% inhibition; PMSF); Micrococcus sp. [Mohapatra 1997]
- phenylmethylsulfonyl fluoride (PMSF); Bacillus licheniformis [Zhao 1994]
- phenylphosphorodiamide; Citrobacter sp. [Kobashi 1990]
- phenylthiophosphorodiamide; Citrobacter sp. [Kobashi 1990]
- phosphoramidon; Bacillus licheniformis [Zhao 1994]
- PMSF (84% inhibition at 1 mM); Rhodococcus equi [Akutsu-Shigeno 2006]
- Sodium laurylsulfate (35 mM: complete inhibition); Citrobacter sp. [Kobashi 1990]
- Zn2+ (1 mM: 29% inhibition, 25 mM: complete inhibition); Micrococcus sp. [Mohapatra 1997]
- Zn2+ (21% inhibition at 1 mM); Rhodococcus equi [Akutsu-Shigeno 2006]

KM:
- kinetic data; Bacillus licheniformis [Zhao 1994]
- kinetic properties; Micrococcus sp. [Mohapatra 1997]
- 0.0272 mM for urethane (pH 6.0, 50°C); Talaromyces variabilis [Zhou 2014]
- 0.07 mM for 4-nitrophenyl acetate (pH 7.0, 30°C); Rhodococcus equi [Akutsu-Shigeno 2006]
- 0.07 mM for ethyl N-phenylcarbamate (pH 7.0, 30°C); Rhodococcus equi [Akutsu-Shigeno 2006]
- 0.078 mM for urethane; Micrococcus sp. [Mohapatra 1997]
- 0.1 mM for 4-nitrophenylbutyrate (pH 7.0, 30°C); Rhodococcus equi [Akutsu-Shigeno 2006]
- 0.13 mM for acetanilide (pH 7.0, 30°C); Rhodococcus equi [Akutsu-Shigeno 2006]
- 0.15 mM for 4-nitroacetanilide (pH 7.0, 30°C); Rhodococcus equi [Akutsu-Shigeno 2006]
- 0.17 mM for urethane (strain IFO 12107); Bacillus licheniformis [Zhao 1994]
- 0.88 mM for urethane; Paenibacillus thiaminolyticus [Zhao 1991]
- 1.6 mM for urethane; Citrobacter sp. [Kobashi 1990]
- 11.8 mM for Benzamide (pH 7.0, 30°C); Rhodococcus equi [Akutsu-Shigeno 2006]
- 2.49 mM for L-alanine 4-nitroanilide (pH 7.0, 30°C); Rhodococcus equi [Akutsu-Shigeno 2006]
- 2.5 mM for butyramide (pH 7.0, 30°C); Rhodococcus equi [Akutsu-Shigeno 2006]
- 42 mM for urethane (strain 1013, at pH 4.5); Bacillus licheniformis [Zhao 1991]
- 49 mM for acetamide (pH 7.0, 30°C); Rhodococcus equi [Akutsu-Shigeno 2006]
- 50 mM for urethane; Purpureocillium lilacinum [Zhao 1991]
- 56 mM for urethane (strain 1013, at pH 7.5); Bacillus licheniformis [Zhao 1991]
- 6.59 mM for ethyl carbamate (pH 7.0, 30°C); Rhodococcus equi [Akutsu-Shigeno 2006]
- 9.4 mM for phenyl acetamide (pH 7.0, 30°C); Rhodococcus equi [Akutsu-Shigeno 2006]

Specific activity:
- 0.041 µmol/min/mg (strain IFO 12107); Bacillus licheniformis [Zhao 1994]
- 0.254 µmol/min/mg; Citrobacter sp. [Kobashi 1990]
- 3.8 µmol/min/mg (purified recombinant apoenzyme, urethanase activity, pH 4.5, temperature not specified in the publication); Providencia rettgeri [Liu 2017]
- 4.6 µmol/min/mg (purified enzyme, urethanase activity, pH 4.5, 37°C); Providencia rettgeri [Zhang 2016]
- 6 µmol/min/mg (purified native enzyme); Rhodococcus equi [Akutsu-Shigeno 2006]

Function:
- physiological function (urethanase can directly catalyze the decomposition of urethane, which has potential carcinogenic and teratogenic effects and exists widely in various fermented foods and alcoholic beverages); Talaromyces variabilis [Zhou 2013]

Localisation:
- intracellular distribution; Rattus norvegicus [Zhao 1992]
- cytosol (80% of activity in a cytosolic fraction); Citrobacter sp. [Kobashi 1990]
- cytosol (moderate activity); Rattus norvegicus [Zhao 1992]
- cytosol (strain 1013, 70% of activity in a cytosolic fraction); Bacillus licheniformis [Zhao 1991]
- lysosome (highest activity, located mainly in the lysosomal fraction); Rattus norvegicus [Zhao 1992]
- microsome; Rattus norvegicus [Zhao 1992]
- mitochondrion (moderate activity); Rattus norvegicus [Zhao 1992]

Source tissue:
- 80% of urethanase activity is cell associated; Micrococcus sp. [Mohapatra 1997]
- effect of carbon sources and inducers on cell growth, overview; Rhodococcus equi [Akutsu-Shigeno 2006]
- identification of strain CGMCC 5081 and culture condition optimization for enzyme production in immobilized cells, best at pH 3.0-7.0, 30°C; Rhodotorula mucilaginosa [Wu 2013]
- tissue distribution; Rattus norvegicus [Zhao 1992]
- urethanase activity detected in the cells not in the culture medium; Bacillus licheniformis, Citrobacter sp. [Zhao 1991, Kobashi 1990]
- cell culture (80% of urethanase activity is cell associated); Micrococcus sp. [Mohapatra 1997]
- cell culture (urethanase activity detected in the cells not in the culture medium); Bacillus licheniformis, Citrobacter sp. [Zhao 1991, Kobashi 1990]
- kidney (highest activity); Rattus norvegicus [Zhao 1992]
- liver; Rattus norvegicus [Zhao 1992]
- lung; Rattus norvegicus [Zhao 1992]
- mycelium; Talaromyces variabilis [Zhou 2013]

Variants:
- crosslinked enzyme aggregates of Providencia rettgeri urease (PRU-CLEAs) are prepared using genipin as crosslinking agent, method, overview. Optimal at 0.3 g/l of bovine serum albumin. The aggregates remove urea, but the treatment with PRU-CLEAs reveals no significant change of volatile flavor substances in Chinese rice wine. By using urea as the substrate, the values of Km and Vmax of free urease from Providencia rettgeri JN-B815 are estimated to be 5.99 mmol/l and 840 nmol/min, while those of immobilized urease are 13.54 mmol/l and 940 nmol/min, respectively. By using urethane as the substrate, the Km and Vmax value of free urethanase are determined to be 183.82 mmol/l and 970 nmol/min, while those of immobilized enzyme are 705.78 mmol/l and 650 nmol/min, respectively; Providencia rettgeri [Zhang 2016]
- development of an amperometric biosensor for ethyl carbamate (urethane) with urethanase and glutamate dehydrogenase (GLDH). Urethanase decomposes ethyl carbamate to produce ammonia, which is converted to L-glutamate under the catalysis of GLDH in the presence of 2-oxoglutarate and NADH. The two enzymes are entrapped into chitosan/gelatine/gamma-glycidoxy propyl trimethoxy silane sol-gel and immobilized on the surface of pyrolytic graphite electrode (PGE). The modified electrode is characterized by cyclic voltammetry (CV) and electrochemical impedance spectroscopy (EIS). Under the optimized conditions, the amperometric EC biosensor exhibits a linear detection range from 0.0005 to 0.040 mM with a low detection limit of 5.30 nM. The biosensor is successfully used to detect urethane in mimic Chinese rice wine samples, and satisfactory recovery and relative standard deviation are achieved; Providencia rettgeri [Zhang 2017]

Subunits:
- peptide map fingerprinting analysis by MALDI/TOF-TOF mass spectrometry, the N-terminal sequence of urethanase is GTNTADNDAA; Talaromyces variabilis [Zhou 2014]
- x * 61570, SDS-PAGE; Providencia rettgeri [Zhang 2016]
- monomer (1 * 55000, SDS-PAGE); Rhodococcus equi [Akutsu-Shigeno 2006]
- oligomer (x * 13700, SDS-PAGE); Talaromyces variabilis [Zhou 2014]
- tetramer (strain IFO 12107, homotetramer, 4 * 42000, SDS-PAGE); Bacillus licheniformis [Zhao 1994]

Molecular weight:
- 13700 Da (x * 13700, SDS-PAGE); Talaromyces variabilis [Zhou 2014]
- 160000 Da (strain IFO 12107, gel filtration); Bacillus licheniformis [Zhao 1994]
- 42000 Da (strain IFO 12107, homotetramer, 4 * 42000, SDS-PAGE); Bacillus licheniformis [Zhao 1994]
- 55000 Da (approximately, gel filtration); Rhodococcus equi [Akutsu-Shigeno 2006]
- 96000 Da (gel filtration); Talaromyces variabilis [Zhou 2014]

pH optimum:
- pI: 5.5; Bacillus licheniformis [Zhao 1994]
- significantly higher urethanase activity at acidic condition than at neutral condition; Bacillus licheniformis, Rattus norvegicus, Micrococcus sp. [Zhao 1994, Zhao 1991, Zhao 1992, Mohapatra 1997]
- 4.5; Bacillus licheniformis, Talaromyces variabilis [Zhao 1994, Lu 2015]
- 4.5 (assay at); Providencia rettgeri [Zhang 2016]
- 4.5 (recombinant enzyme); Providencia rettgeri [Liu 2017]
- 4.5 (strain 1013, highest pH-optimum at, second pH-optimum at pH 7.5); Bacillus licheniformis [Zhao 1991]
- 5; Rattus norvegicus, Micrococcus sp. [Zhao 1992, Mohapatra 1997]
- 5.5; Rhodococcus equi [Akutsu-Shigeno 2006]
- 6; Talaromyces variabilis [Zhou 2013, Zhou 2014]
- 6 (assay at); Providencia rettgeri [Zhang 2017]
- 6-8; Paenibacillus thiaminolyticus, Citrobacter sp. [Zhao 1991, Kobashi 1990]
- 7-8; Purpureocillium lilacinum [Zhao 1991]
- 7.5 (strain 1013, pH-optimum at, a second, higher pH-optimum at pH 4.5); Bacillus licheniformis [Zhao 1991]

pH range:
- urethanase activity sharply declines in alkaline region; Micrococcus sp. [Mohapatra 1997]
- 3-10 (activity range, profile overview); Talaromyces variabilis [Zhou 2013]
- 3-8.5 (activity range, recombinant enzyme, profile overview); Providencia rettgeri [Liu 2017]
- 4-8.5 (half of maximum activity at pH 4.0 and pH 8.5); Micrococcus sp. [Mohapatra 1997]
- 5 (half of maximum activity at pH 5.0); Citrobacter sp. [Kobashi 1990]
- 6-7 (pH 6.0: 98% of maximum activity, pH 7.0: 78% of maximum activity); Micrococcus sp. [Mohapatra 1997]

Temperature optimum:
- 37 °C; Bacillus licheniformis, Rattus norvegicus [Zhao 1994, Zhao 1991, Zhao 1992]
- 37 °C (assay at); Citrobacter sp., Providencia rettgeri [Kobashi 1990, Zhang 2016, Liu 2017]
- 45 °C; Micrococcus sp., Rhodococcus equi [Mohapatra 1997, Akutsu-Shigeno 2006]
- 50 °C; Talaromyces variabilis [Zhou 2013, Zhou 2014]

Temperature range:
- 20-50 °C (strain 1013, about 50% of maximum activity at 20°C and 50°C); Bacillus licheniformis [Zhao 1991]
- 30-50 °C (activity between); Micrococcus sp. [Mohapatra 1997]
- 40-60 °C; Rhodococcus equi [Akutsu-Shigeno 2006]
- 50 °C (40% of maximum activity); Micrococcus sp. [Mohapatra 1997]
- 55 °C (22% of maximum activity); Micrococcus sp. [Mohapatra 1997]

pH stability:
- 1-2 (1 h, 4°C, 50% of maximal activity remaining); Talaromyces variabilis [Zhou 2013]
- 4-8 (strain IFO 12107, stable between); Bacillus licheniformis [Zhao 1994]
- 4.5-7.5 (strain 1013, 37°C, 30 min, stable between); Bacillus licheniformis [Zhao 1991]
- 5 (1 h, 4°C, 50% of maximal activity remaining,); Talaromyces variabilis [Zhou 2013]
- 5-8 (stable between); Rattus norvegicus [Zhao 1992]
- 7-10 (stable at, 1 h, 4°C, over 80% activity remaining); Talaromyces variabilis [Zhou 2013]
- 7-9 (purified native enzyme, stable at); Talaromyces variabilis [Zhou 2014]
- 8-10 (stable); Rhodococcus equi [Akutsu-Shigeno 2006]

Thermal stability:
- 37 °C (strain 1013, pH 4.5-7.5, 30 min, stable at); Bacillus licheniformis [Zhao 1991]
- 40-50 °C (purified native enzyme, stable at); Talaromyces variabilis [Zhou 2014]
- 40-60 °C (rapid inactivation at pH 4.0, more slowly inactivation at 60°C); Rhodococcus equi [Akutsu-Shigeno 2006]
- 45 °C (stable up to, 1 h, stability sharply declined above); Micrococcus sp. [Mohapatra 1997]
- 50 °C (half-life of enzyme at 50°C: 120 min); Micrococcus sp. [Mohapatra 1997]
- 50 °C (stable at for 1 h); Rattus norvegicus [Zhao 1992]
- 50 °C (stable up to); Talaromyces variabilis [Zhou 2013]
- 50 °C (strain 1013, 1 h, complete loss of activity); Bacillus licheniformis [Zhao 1991]
- 55 °C (strain IFO 12107, stable below); Bacillus licheniformis [Zhao 1994]
- 60 °C (half-life of enzyme at 60°C: 30 min); Micrococcus sp. [Mohapatra 1997]
- 65 °C (15 min, complete loss of activity); Citrobacter sp. [Kobashi 1990]
- 80 °C (1 h, complete loss of activity); Rattus norvegicus [Zhao 1992]

Oxidation stability:
- the enzyme exhibits ethanol tolerance, 50% activity remaining at 27% ethanol, 65% activity remaining at 15% ethanol; Talaromyces variabilis [Zhou 2013]

Organic solvents:
- Ethanol (100% resistant to 10%, v/v, ethanol, above 10% ethanol the activity decreased depending upon ethanol concentration, resistant to 20%, v/v, ethanol: 82% activity remained); Micrococcus sp. [Mohapatra 1997]
- Ethanol (20% ethanol, 20% residual activity after 2 h at 37?C); Paenibacillus thiaminolyticus [Zhao 1991]
- Ethanol (inactive at high concentrations of alcohol, 20% ethanol, 8.9% residual activity after 2 h at 37°C); Citrobacter sp. [Kobashi 1990]
- Ethanol (no resistance to ethanol); Purpureocillium lilacinum [Zhao 1991]
- Ethanol (strain 1013, 20% ethanol, 54% residual activity after 2 h at 37°C and pH 4.5); Bacillus licheniformis [Zhao 1991]
- Ethanol (strain IFO 12107, considerably resistant to high concentrations of ethanol, 64% of the activity retained in 20% ethanol, great advantage for industrial removal of urethane from alcoholic beverages); Bacillus licheniformis [Zhao 1994]

Cloning:
- DNA and amino acid sequence determination and analysis; Rhodococcus equi [Akutsu-Shigeno 2006]
- gene ureC, functional recombinant expression of His-tagged enzyme from operon ureABC in Escherichia coli strain BL21(DE3) in inclusion bodies; Providencia rettgeri [Liu 2017]

Purification:
- native enzyme by ultrasonication, concentration by PEG 20000, gel filtration, and ultrafilatration; Talaromyces variabilis [Zhou 2014]
- native enzyme to homogeneity by ammonium sulfate fractionation, gel filtration, and ion exchange chromatography; Rhodococcus equi [Akutsu-Shigeno 2006]
- native urethanase 3.1fold by ethanol precipitation, and anion exchange chromatography; Providencia rettgeri [Zhang 2016]
- partial; Citrobacter sp., Micrococcus sp. [Kobashi 1990, Mohapatra 1997]
- recombinant His-tagged enzyme, refolded from Escherichia coli strain BL21(DE3) inclusion bodies, 1.22fold by nickel affinity chromatography; Providencia rettgeri [Liu 2017]
- strain IFO 12107; Bacillus licheniformis [Zhao 1994]

Renaturation:
- recombinant His-tagged enzyme is solubilized and refolded from Escherichia coli strain BL21(DE3) inclusion bodies. Secondary structure analysis of renatured recombinant urease; Providencia rettgeri [Liu 2017]

Application:
- analysis (the enzyme is used in spectrophotometric determination of ethyl carbamate through bi-enzymatic cascade reactions, method, overview. Detection of ethyl carbamate (urethane) in Chinese rice wine. Urethane is known as a genotoxic carcinogen1 that widely exists in fermented foods and alcoholic beverages, such as bread, yogurt, cheese, brandy, Chinese rice wine, sake, and wine, due to the natural biochemical processes in the fermentation process); Talaromyces variabilis [Lu 2015]
- food industry (crosslinked enzyme aggregates of Providencia rettgeri urease (PRU-CLEAs) have great potential in the elimination of urethane (ethyl carbamate) from Chinese rice wine. Process flow diagram of PRU-CLEAs applied in membrane reactor, overview); Providencia rettgeri [Zhang 2016]
- food industry (urethanase is useful to reduce ethyl carbamate, i.e. urethane, in Chinese rice wine, strain CGMCC 5081 culture condition optimization for enzyme production in immobilized cells); Rhodotorula mucilaginosa [Wu 2013]
- food industry (with good ethanol tolerance, the crude urethanase is able to reduce ethyl carbamate, i.e. urethane, in Chinese rice wine without the change of flavor substance in wine); Talaromyces variabilis [Zhou 2013, Zhou 2014]
- nutrition (enzyme may be practically applicable in removal of urethane from alcoholic beverages, because very high ethanol resistance, high activity at acidic condition, pH 5.0 and very low Km value for urethane); Micrococcus sp. [Mohapatra 1997]
- nutrition (great advantage for industrial removal of urethane, potentially carcinogenic, mutagenic and teratogenic to human, from alcoholic beverages); Bacillus licheniformis, Rattus norvegicus, Micrococcus sp. [Zhao 1994, Zhao 1991, Zhao 1992, Mohapatra 1997]
- nutrition (practically ineffective for the elimination of urethane from alcoholic beverages, because the enzyme is inactive in high concentrations of alcohol, ethanol, and at acidic pH); Citrobacter sp. [Kobashi 1990]
- nutrition (strain IFO 12107, enzyme may be a practical means of removing urethane from alcoholic beverages, because its higher activity under acidic conditions, pH 4.5, its high ethanol resistance and its low Km value for urethane); Bacillus licheniformis [Zhao 1994]

References:
[Zhao 1994] Zhao, C.J.; Kobashi, K. Purification and characterization of iron-containing urethanase from Bacillus licheniformis (1994), Biol. Pharm. Bull., 17, 773-778.
[Zhao 1991] Zhao, C.J.; Imamura, L.; Kobashi, K. Urethanase of Bacillus licheniformis sp. isolated from mouse gastrointestine (1991), Chem. Pharm. Bull., 39, 3303-3306.
[Kobashi 1990] Kobashi, K.; Takebe, S.; Sakai, T. Urethane-hydrolyzing enzyme from Citrobacter sp (1990), Chem. Pharm. Bull., 38, 1326-1328.
[Zhao 1992] Zhao, C.J.; Kobashi, K. Urethanase in rat tissues (1992), J. Toxicol. Environ. Health, 37, 37-45.
[Mohapatra 1997] Mohapatra, B.R.; Bapuji, M Characterization of urethanase from Micrococcus species associated with the marine sponge (Spirastrella species) (1997), Lett. Appl. Microbiol., 25, 393-396.
[Akutsu-Shigeno 2006] Akutsu-Shigeno, Y.; Adachi, Y.; Yamada, C.; Toyoshima, K.; Nomura, N.; Uchiyama, H.; Nakajima-Kambe, T. Isolation of a bacterium that degrades urethane compounds and characterization of its urethane hydrolase (2006), Appl. Microbiol. Biotechnol., 70, 422-429.
[Zhou 2013] Zhou, N.D.; Gu, X.L.; Tian, Y.P. Isolation and characterization of urethanase from Penicillium variabile and its application to reduce ethyl carbamate contamination in Chinese rice wine (2013), Appl. Biochem. Biotechnol., 170, 718-728.
[Wu 2013] Wu, Q.; Zhao, Y.; Wang, D.; Xu, Y. Immobilized Rhodotorula mucilaginosa: a novel urethanase-producing strain for degrading ethyl carbamate (2013), Appl. Biochem. Biotechnol., 171, 2220-2232.
[Zhou 2014] Zhou, N.D.; Gu, X.L.; Zha, X.H.; Tian, Y.P. Purification and characterization of a urethanase from Penicillium variabile (2014), Appl. Biochem. Biotechnol., 172, 351-360.
[Lu 2015] Lu, X.; Zhou, N.; Tian, Y. Spectrophotometric determination of ethyl carbamate through bi-enzymatic cascade reactions (2015), Anal. Methods, 7, 1261-1264 .
[Zhang 2017] Zhang, Z.; Lu, X.; Tian, Y.; Zhou, N. High-sensitive electrochemical determination of ethyl carbamate using urethanase and glutamate dehydrogenase modified electrode (2017), Electroanalysis, 29, 481-488 .
[Zhang 2016] Zhang, Q.; Zha, X.; Zhou, N.; Tian, Y. Preparation of crosslinked enzyme aggregates (CLEAs) of acid urease with urethanase activity and their application (2016), J. Basic Microbiol., 56, 422-431 .
[Liu 2017] Liu, X.; Zhang, Q.; Zhou, N.; Tian, Y. Expression of an acid urease with urethanase activity in E. coli and analysis of urease gene (2017), Mol. Biotechnol., 59, 84-97 .